Compound: Rifampicin
KEGG compound C06688
Also called: Rifampin

[Properties]
  Formula: C43H58N4O12
  Exact mass: 822.4051
  Mol weight: 822.94

[Reactions]
  Rifampicin + NADH + Oxygen + H+ <=> 2-Hydroxy-2,27-secorifampicin + NAD+ + H2O (R11151, EC 1.14.13.211)
  Rifampicin + NADPH + Oxygen + H+ <=> 2-Hydroxy-2,27-secorifampicin + NADP+ + H2O (R11152, EC 1.14.13.211)
  ATP + Rifampicin + H2O <=> AMP + 21-Phosphorifampicin + Orthophosphate (R11964, EC 2.7.9.6)

[Pathways]
  Bile secretion (map04976)

[Classification]
  Compounds with biological roles > Antibiotics > Polyketides and nonribosomal peptides > Ansamycins

[Comment]
  Same as: D00211

[Cross-references]
  CAS: 13292-46-1
  PubChem: 8913
  ChEBI: 28077
  PDB-CCD: RFP[PDBj]
  J-GLOBAL: J2.736G
